Nicergoline
Rattus norvegicus, Comparative Toxicogenomics Database, MeSH D009530

Effects on cell and tissue processes:
- Nicergoline results in decreased regulation of blood pressure, in Blood Vessels (PMID 3012204)
- Nicergoline results in decreased regulation of heart rate, in Heart (PMID 3012204)
